A KEGG ortholog group

Functional classification:
KEGG Orthology (KO) > Brite Hierarchies > Protein families: genetic information processing > Chromosome and associated proteins
Chromosome and associated proteins > Eukaryotic type > Histone modification proteins > HMT complexes > COMPASS/SET1 complex (yeast)

The ortholog described above: COMPASS component SHG1
KEGG ortholog K14969
Symbol: SHG1, CPS15

Genes in model organisms:
Saccharomyces cerevisiae (budding yeast): SHG1

References:
Halbach A et al. Cotranslational assembly of the yeast SET1C histone methyltransferase complex. EMBO J 28:2959-70 (2009) PMID:19713935
Krogan NJ et al. COMPASS, a histone H3 (Lysine 4) methyltransferase required for telomeric silencing of gene expression. J Biol Chem 277:10753-5 (2002) PMID:11805083
